Irf3 (MGI:MGI:1859179)
GO-CAM causal activity model. Organism: Mus musculus.

Annotated activities:
- Irf3 has identical protein binding [sequence orthology: PMID 31390091]
- Irf3 has identical protein binding; input Irf3; occurs in fibroblast [physical interaction: PMID 12855817]
- Irf3 has identical protein binding; input Irf3; occurs in macrophage [physical interaction: PMID 12855817, PMID 12872135]
- Irf3 has identical protein binding; input Irf3 [physical interaction: PMID 14556004]
- Irf3 acts causally upstream of or within response to exogenous dsRNA (occurs in fibroblast) [direct assay: PMID 12855817]
- C0IXK2 acts causally upstream of or within negative regulation of interferon-beta production [direct assay: PMID 18851954]
- Irf3 acts causally upstream of or within positive regulation of interferon-beta production [sequence orthology: PMID 31390091]
- C0IXK2 acts causally upstream of or within negative regulation of transcription by RNA polymerase II (input Ifnb1) [direct assay: PMID 18851954]
- Irf3 acts causally upstream of or within response to bacterium [direct assay: PMID 15661922]
- Irf3 acts causally upstream of or within regulation of gene expression [genetic interaction: PMID 23160154]
- Irf3 acts causally upstream of or within cellular response to lipopolysaccharide [direct assay: PMID 21606371]
- Irf3 acts causally upstream of or within lipopolysaccharide-mediated signaling pathway (occurs in macrophage) [direct assay: PMID 12872135]
- Irf3 acts causally upstream of or within regulation of inflammatory response [genetic interaction: PMID 28069950]
- Irf3 acts causally upstream of or within type I interferon production [genetic interaction: PMID 15800576]
- Irf3 acts causally upstream of or within response to lipopolysaccharide (occurs in macrophage) [direct assay: PMID 12872135]
- Irf3 acts causally upstream of or within response to exogenous dsRNA (occurs in macrophage) [direct assay: PMID 12872135]
- Irf3 acts causally upstream of or within defense response to virus [mutant phenotype: PMID 23770239]
- Irf3 acts causally upstream of or within programmed necrotic cell death (occurs in macrophage) [mutant phenotype: PMID 23770239]
- Irf3 acts causally upstream of or within positive regulation of type I interferon-mediated signaling pathway [mutant phenotype: PMID 17618271]
- C0IXK2 acts causally upstream of or within negative regulation of defense response to virus by host [direct assay: PMID 18851954]
- C0IXK2 has transcription cis-regulatory region binding [direct assay: PMID 18851954]
Other statements:
- C0IXK2 (located in nucleus) [direct assay: PMID 18851954]
- Irf3 (located in cytoplasm) [direct assay: PMID 18851954]
- Irf3 (located in nucleus (part of macrophage)) [direct assay: PMID 15661922]
- Irf3 (located in nucleus) [direct assay: PMID 21606371]